Pathway figure: Life cycle of Brucella within macrophage cells
Paper: Beyond survival to domination: Brucella’s multilayered strategies for evading host immune responses. Zhimeng Wei, et al. Front Microbiol. 2025;16(NA). PMC12213604, F3
Text mining of the figure suggests these Homo sapiens genes: EEA1, CD63, RILP, LAMP1

Caption: The life cycle of Brucella within macrophage cells. After binding to SR-A or FcR and C3bR receptors in lipid rafts on the surface of macrophage membranes, Brucella enters cells via endocytosis, forming BCVs. These BCVs interact with early endosomes to obtain the host Rab5 protein, forming early eBCVs. As early eBCVs mature, they gradually lose early endosomal markers (e.g., Rab5) and acquire characteristic markers of late endosomes (e.g., Rab7, CD63, RILP, and LAMP-1) forming late eBCVs. The fate of late eBCVs involves two distinct mechanisms: (1) fusion of late eBCVs with lysosomes, leading to clearance of 90% of the bacteria by lysosomal enzymes and the escape of the remaining 10% of viable bacteria through a regulatory mechanism, allowing them to reach the ER; and (2) Brucella-mediated inhibition of late eBCV–lysosome fusion through reduced BORC activity via bacterial replication. Meanwhile, Brucella-secreted CβGs suppress BCV maturation by disrupting the cholesterol-rich lipid rafts on the BCV membrane, thus blocking the fusion of eBCVs with lysosomes. Mediated by host factors such as Sar1 and Rab2, BCVs that reach the ER via any of the above pathways ultimately fuse with the ER membranes to form rBCVs. Active proliferation of Brucella inside rBCVs converts the rBCVs into aBCVs filled with numerous pathogenic cells. Later in the infection, aBCVs fuse with MVBs to form amphisomes, which then fuse with the plasma membrane for bacterial budding, which concludes the intracellular infection cycle. Black arrows indicate the fusion pathway of BCVs with lysosomes; red arrows indicate the pathway of BCV that does not involve lysosome fusion
